CIT transport in Acinetobacter baumannii AYE
Subsystem of iCN718, a genome-scale metabolic model of Acinetobacter baumannii AYE. It holds 1 reaction.

1. Citrate reversible transport via symport (CITt2r)
   Citrate [extracellular space] + H+ [extracellular space] -> Citrate [cytosol] + H+ [cytosol]
   Rhea 32126, 32123; MetaNetX MNXR96746